MNXR166061: nucleoside phosphotransferase

Reaction: a 2'-deoxyribonucleoside 5'-phosphate + a ribonucleoside = a 2'-deoxyribonucleoside + a ribonucleoside 5'-phosphate
Not balanced or not checked.
EC numbers: 2.7.1.77 (nucleoside phosphotransferase)

The same reaction in each source database:
- Rhea 19961: a 2'-deoxyribonucleoside + a ribonucleoside 5'-phosphate = a ribonucleoside + a 2'-deoxyribonucleoside 5'-phosphate
